# ins-5
Organism: Caenorhabditis elegans
Protein name: Putative insulin-like peptide beta-type 6

Receptors in cell-cell communication lists:
1. daf-2 (Insulin-like receptor): listed by Armingol 2022; Insulin signaling; secreted; ILP to IGFR; literature supported